Curated chemical-gene interactions, Comparative Toxicogenomics Database
Organism: Anopheles gambiae

Effects on cell and tissue processes:
- the compound results in decreased response to DDT (PMID 28168834)
- the compound results in decreased response to pyrethroid (PMID 28168834)
- [the compound results in decreased response to pyrethroid] which results in decreased susceptibility to cyfluthrin (PMID 28168834)
- [the compound results in decreased response to pyrethroid] which results in decreased susceptibility to cyhalothrin (PMID 28168834)
- [the compound results in decreased response to pyrethroid] which results in decreased susceptibility to decamethrin (PMID 28168834)
- [the compound results in decreased response to pyrethroid] which results in decreased susceptibility to ethofenprox (PMID 28168834)
- [the compound results in decreased response to pyrethroid] which results in decreased susceptibility to Permethrin (PMID 28168834)

Compound: Pesticides (MeSH D010575)
